Relations of Homo sapiens TMEM86A in Comparative Toxicogenomics Database, through Pathway Commons
Gene-to-gene relations here were derived automatically, often by joining two papers through a shared chemical. They need not mean that one gene acts on the other.

TMEM86A has its expression controlled by INS [PMID 28628672].
TMEM86A is affected by 3-isobutyl-1-methyl-7H-xanthine [PMID 28628672]; Arsenic [PMID 25304211, 32525701]; Lactic Acid [PMID 30851411]; N(alpha)-methyl-L-tryptophan [PMID 31054353]; S-(1,2-dichlorovinyl)-L-cysteine [PMID 35811015]; aflatoxin B1 [PMID 30157460]; all-trans-retinoic acid [PMID 23724009]; benzo[a]pyrene [PMID 27901495]; bis(2-ethylhexyl) phthalate [PMID 31163220]; bisphenol A [PMID 28628672]; dexamethasone [PMID 28628672]; indometacin [PMID 28628672]; iron dichloride [PMID 35984750]; lipopolysaccharide [PMID 26582142, 35811015]; propanal [PMID 26079696]; sunitinib [PMID 31533062]; urethane [PMID 28818685]; zoledronic acid [PMID 24714768].